Organism: Helicobacter pylori J99
EC: 4.2.1.20
Specific function: The alpha subunit is responsible for the aldol cleavage of indoleglycerol phosphate to indole and glyceraldehyde 3-phosphate.
Domains: Trp_syntA (PF00290)

Pathways:
Biosynthesis of amino acids (map01230); Biosynthesis of secondary metabolites (map01110); Glycine, serine and threonine metabolism (map00260); L-tryptophan biosynthesis; Phenylalanine, tyrosine and tryptophan biosynthesis (map00400)

Gene Ontology:
Molecular function: tryptophan synthase activity

References:
PMID 9923682

Protein: Tryptophan synthase alpha chain (gene TRPA, UniProt Q9ZJV0, HMDBP13078)